Curated chemical-gene interactions, Comparative Toxicogenomics Database
Organism: Homo sapiens

Effects on cell and tissue processes:
- Niclosamide promotes the reaction [Oxyclozanide promotes the reaction [the compound results in decreased viral life cycle]], in A549 Cells (PMID 30626902)
- Niclosamide promotes the reaction [the compound promotes the reaction [Oxyclozanide results in decreased viral life cycle]], in A549 Cells (PMID 30626902)
- Niclosamide promotes the reaction [the compound results in decreased viral life cycle], in A549 Cells (PMID 30626902)
- Oxyclozanide promotes the reaction [Niclosamide promotes the reaction [the compound results in decreased viral life cycle]], in A549 Cells (PMID 30626902)
- Oxyclozanide promotes the reaction [the compound promotes the reaction [Niclosamide results in decreased viral life cycle]], in A549 Cells (PMID 30626902)
- Oxyclozanide promotes the reaction [the compound results in decreased viral life cycle], in A549 Cells (PMID 30626902)
- the compound promotes the reaction [Niclosamide promotes the reaction [Oxyclozanide results in decreased viral life cycle]], in A549 Cells (PMID 30626902)
- the compound promotes the reaction [Niclosamide results in decreased viral life cycle], in A549 Cells (PMID 30626902)
- the compound promotes the reaction [Oxyclozanide promotes the reaction [Niclosamide results in decreased viral life cycle]], in A549 Cells (PMID 30626902)
- the compound promotes the reaction [Oxyclozanide results in decreased viral life cycle], in A549 Cells (PMID 30626902)
- the compound results in decreased viral life cycle, in A549 Cells (PMID 30626902)

Compound: Rafoxanide (MeSH D011888)
